2,3-bisphosphoglycerate-independent phosphoglycerate mutase (gene GPMI, UniProt A0Q5M6, HMDBP13107); also called BPG-independent PGAM, Phosphoglyceromutase, iPGM

Organism: Francisella tularensis subsp. novicida U112
EC: 5.4.2.12
Specific function: Catalyzes the interconversion of 2-phosphoglycerate and 3-phosphoglycerate.
Domains: Metalloenzyme (PF01676), iPGM_N (PF06415)

Pathways
Biosynthesis of amino acids (map01230); Biosynthesis of secondary metabolites (map01110); Carbon metabolism (map01200); Glycine, serine and threonine metabolism (map00260); glycolysis; Glycolysis / Gluconeogenesis (map00010); Methane metabolism (map00680); Microbial metabolism in diverse environments (map01120)

Gene Ontology
Biological process: glucose catabolic process; glycolysis
Cellular component: cytoplasm
Molecular function: 2,3-bisphosphoglycerate-independent phosphoglycerate mutase activity; manganese ion binding

References
PMID 17550600